a fatty aldehyde + NAD(+) + H2O = a fatty acid + NADH + 2 H(+)
Rhea reaction RHEA:49832

Left side:
- a fatty aldehyde [fatty aldehyde]: CHEBI:35746; formula CHOR, charge 0; SMILES *C=O
- NAD(+) [NAD(1−)]: CHEBI:57540; formula C21H26N7O14P2, charge -1; SMILES NC(=O)c1ccc[n+]([C@@H]2O[C@H](COP(=O)([O-])OP(=O)([O-])OC[C@H]3O[C@@H](n4cnc5c(N)ncnc54)[C@H](O)[C@@H]3O)[C@@H](O)[C@H]2O)c1
- H2O [water]: CHEBI:15377; formula H2O, charge 0; SMILES O
Right side:
- a fatty acid [fatty acid anion]: CHEBI:28868; formula CO2R, charge -1; SMILES *C(=O)[O-]
- NADH [NADH(2−)]: CHEBI:57945; formula C21H27N7O14P2, charge -2; SMILES NC(=O)C1=CN([C@@H]2O[C@H](COP(=O)([O-])OP(=O)([O-])OC[C@H]3O[C@@H](n4cnc5c(N)ncnc54)[C@H](O)[C@@H]3O)[C@@H](O)[C@H]2O)C=CC1
- 2 x H(+) [hydron]: CHEBI:15378; formula H, charge 1; SMILES [H+]
Reaction SMILES (left to right): *C([H])=O.NC(=O)C1=CC=C[N+]([C@@H]2O[C@H](COP(=O)([O-])OP(=O)([O-])OC[C@H]3O[C@@H](N4C=NC5=C4N=CN=C5N)[C@H](O)[C@@H]3O)[C@@H](O)[C@H]2O)=C1.[H]O[H]>>*C(=O)[O-].NC(=O)C1=CN([C@@H]2O[C@H](COP(=O)([O-])OP(=O)([O-])OC[C@H]3O[C@@H](N4C=NC5=C4N=CN=C5N)[C@H](O)[C@@H]3O)[C@@H](O)[C@H]2O)C=CC1.[H+].[H+]
Status: approved, chemically balanced.
Gene Ontology function: GO:0102673 fatty aldehyde dehydrogenase (NAD+) activity
Cross-references: MetaCyc RXN-4142; KEGG R00631
Specific form of: an aldehyde + NAD(+) + H2O = a carboxylate + NADH + 2 H(+) (RHEA:16185)
General form of 4 reaction(s):
- a long-chain fatty aldehyde + NAD(+) + H2O = a long-chain fatty acid + NADH + 2 H(+) (RHEA:10652)
- a 2-methyl-branched fatty aldehyde + NAD(+) + H2O = a 2-methyl fatty acid + NADH + 2 H(+) (RHEA:44008)
- a medium-chain fatty aldehyde + NAD(+) + H2O = a medium-chain fatty acid + NADH + 2 H(+) (RHEA:69763)
- a short-chain fatty aldehyde + NAD(+) + H2O = a short-chain fatty acid + NADH + 2 H(+) (RHEA:69771)

Enzymes curated in Swiss-Prot (5 proteins, 5 organisms):
- Homo sapiens (Human): ALDH3A2, Aldehyde dehydrogenase family 3 member A2 (P51648; experimental; PMID:18035827, PMID:22633490, PMID:25047030, PMID:9133646, PMID:9662422)
- Mus musculus (Mouse): Aldh3a2, Aldehyde dehydrogenase family 3 member A2 (P47740; experimental; PMID:25286108)
- Macaca fascicularis (Crab-eating macaque) (Cynomolgus monkey): ALDH3A2, Aldehyde dehydrogenase family 3 member A2 (Q60HH8; by similarity)
- Pongo abelii (Sumatran orangutan) (Pongo pygmaeus abelii): ALDH3A2, Aldehyde dehydrogenase family 3 member A2 (Q5RF60; by similarity)
- Rattus norvegicus (Rat): Aldh3a2, Aldehyde dehydrogenase family 3 member A2 (P30839; by similarity)

Literature: PMID:9133646, PMID:25047030, PMID:25286108
